Organism: Tolumonas auensis (strain DSM 9187 / NBRC 110442 / TA 4)

Sub-pathway: 2-dehydro-3-deoxy-D-gluconate from pectin
Step 4 of 5: 4-deoxy-L-threo-5-hexosulose-uronate ketol-isomerase, gene kduI (Tola_3048), UniProt C4LDM6, EC 5.3.1.17
  5-dehydro-4-deoxy-D-glucuronate = 3-deoxy-D-glycero-2,5-hexodiulosonate [RHEA:23896]
  Cofactors: Zn(2+)
  Function: Catalyzes the isomerization of 5-dehydro-4-deoxy-D-glucuronate to 3-deoxy-D-glycero-2,5-hexodiulosonate.
  Evidence for the pathway: by sequence model

Pathway: pectin degradation (glycan metabolism) in Tolumonas auensis (strain DSM 9187 / NBRC 110442 / TA 4).
